Reaction: adenosine 5'-phosphosulfate (MNXM1103086) + Thioredoxin (MNXM741334) = H(+) (MNXM1) + sulfite (MNXM726339) + AMP (MNXM728294) + trdox (MNXM729079)
Mass and charge balanced.
Compounds:
- adenosine 5'-phosphosulfate (MNXM1103086; chebi:58243), C10H12N5O10PS, charge -2, SMILES NC1=NC=NC2=C1N=CN2[C@@H]1O[C@H](COP(=O)([O-])OS(=O)(=O)[O-])[C@@H](O)[C@H]1O
- Thioredoxin (MNXM741334; keggC:C00342), C10H14N4O4S2*4, charge 0, SMILES [*]N[C@@H](CS)C(=O)N[C@@H]([*])C(=O)N[C@@H]([*])C(=O)N[C@@H](CS)C([*])=O
- H(+) (MNXM1; mnx:PROTON), H, charge 1, SMILES [H+]
- sulfite (MNXM726339; chebi:17359), O3S, charge -2, SMILES O=S([O-])[O-]
- AMP (MNXM728294; chebi:456215), C10H12N5O7P, charge -2, SMILES NC1=NC=NC2=C1N=CN2[C@@H]1O[C@H](COP(=O)([O-])[O-])[C@@H](O)[C@H]1O
- trdox (MNXM729079; seedM:cpd11420), C10H13N4O4S2*4, charge 1, SMILES [*][NH2+][C@H]1CSSC[C@@H](C([*])=O)NC(=O)[C@H]([*])NC(=O)[C@H]([*])NC1=O

The same reaction in each source database:
- ModelSEED: APS + trdrd = AMP + H+ + Sulfite + trdox

Names: AMP,sulfite:thioredoxin-disulfide oxidoreductase(adenosine-5'-phosphosulfate-forming); AMP,sulfite:thioredoxin-disulfide; Adenylylsulfate (APS)reductase (aerobic); R07176; adenylylsulfate reductase; oxidoreductase(adenosine-5'-phosphosulfate-forming); adenylyl-sulfate reductase (thioredoxin)
EC numbers: 1.8.4.10 (adenylyl-sulfate reductase (thioredoxin))
Source identifiers: ModelSEED rxn05256
MetaNetX MNXR153002
